Organism: Campylobacter jejuni subsp. jejuni serotype O:2 (strain ATCC 700819 / NCTC 11168)

Sub-pathway: L-threonine from L-aspartate
Step 2 of 5: Aspartate-semialdehyde dehydrogenase, gene asd (Cj1023c), UniProt Q59291, EC 1.2.1.11
  L-aspartate 4-semialdehyde + phosphate + NADP(+) = 4-phospho-L-aspartate + NADPH + H(+) [RHEA:24284]
  Function: Catalyzes the NADPH-dependent formation of L-aspartate-semialdehyde (L-ASA) by the reductive dephosphorylation of L-aspartyl-4-phosphate.
  Evidence for the pathway: by sequence model
Step 4 of 5: Homoserine kinase, gene thrB (Cj0134), UniProt Q9PIZ3, EC 2.7.1.39
  L-homoserine + ATP = O-phospho-L-homoserine + ADP + H(+) [RHEA:13985]
  Location: Cytoplasm
  Function: Catalyzes the ATP-dependent phosphorylation of L-homoserine to L-homoserine phosphate.
  Evidence for the pathway: by sequence model

Pathway: L-threonine biosynthesis (amino-acid biosynthesis) in Campylobacter jejuni subsp. jejuni serotype O:2 (strain ATCC 700819 / NCTC 11168).
